sult1st7 (ZFIN:ZDB-GENE-081112-3)
Organism: Danio rerio
Type: Gene Ontology causal activity model

Annotated activities:
- sult1st7 has sulfotransferase activity [PMID 18632167]